Organism: Syntrophobacter fumaroxidans (strain DSM 10017 / MPOB)

Sub-pathway: CoA from (R)-pantothenate
Step 1 of 5: Type III pantothenate kinase, gene coaX (Sfum_0549), UniProt A0LFP6, EC 2.7.1.33
  (R)-pantothenate + ATP = (R)-4'-phosphopantothenate + ADP + H(+) [RHEA:16373]
  Cofactors: NH4(+), K(+)
  Location: Cytoplasm
  Evidence for the pathway: by sequence model

Pathway: coenzyme A biosynthesis (cofactor biosynthesis) in Syntrophobacter fumaroxidans (strain DSM 10017 / MPOB).
